MNXR181671: aldehyde dehydrogenase [NAD(P)+]

Reaction: NADH + 2 H(+) + (5Z,8Z,11Z,14Z,17Z)-eicosapentaenoate = levopimaradienal + NAD(+) + H2O
Mass and charge balanced.
Compounds:
- NADH (MNXM10; chebi:57945), C21H27N7O14P2, charge -2, SMILES NC(=O)C1=CN([C@@H]2O[C@H](COP(=O)([O-])OP(=O)([O-])OC[C@H]3O[C@@H](N4C=NC5=C4N=CN=C5N)[C@H](O)[C@@H]3O)[C@@H](O)[C@H]2O)C=CC1
- H(+) (MNXM1; mnx:PROTON), H, charge 1, SMILES [H+]
- (5Z,8Z,11Z,14Z,17Z)-eicosapentaenoate (MNXM727959; chebi:58562), C20H29O2, charge -1, SMILES CC/C=C\C/C=C\C/C=C\C/C=C\C/C=C\CCCC(=O)[O-]
- levopimaradienal (MNXM734867; metacycM:CPD-8707), C20H30O, charge 0, SMILES CC(C)C1=CC[C@H]2C(=C1)CCC1[C@]2(C)CCC[C@@]1(C)C=O
- NAD(+) (MNXM8; chebi:57540), C21H26N7O14P2, charge -1, SMILES NC(=O)C1=CC=C[N+]([C@@H]2O[C@H](COP(=O)([O-])OP(=O)([O-])OC[C@H]3O[C@@H](N4C=NC5=C4N=CN=C5N)[C@H](O)[C@@H]3O)[C@@H](O)[C@H]2O)=C1
- H2O (WATER; mnx:WATER), H2O, charge 0, SMILES [H]O[H]
EC numbers: 1.2.1.5 (aldehyde dehydrogenase [NAD(P)(+)])

The same reaction in each source database:
- ModelSEED rxn36352 (aldehyde dehydrogenase [NAD(P)+]; ALDEHYDE-DEHYDROGENASE-NADORNOP+-RXN.c.metaexp.5Z8Z11Z14Z17Z-EICOSAPENTAENOATE_CPD-8707_NAD_NADH; ALDH; aldehyde:NAD(P)+ oxidoreductase): H2O + NAD + levopimaradienal = NADH + 2 H+ + Eicosapentaenoic acid
